Targets of UBP8
Saccharomyces cerevisiae S288C, Saccharomyces Genome Database

Regulator gene: YMR223W, ubiquitin-specific protease UBP8

Targets (1):
- YBR085C-A, uncharacterized protein: chromatin immunoprecipitation-chip, cellular response to heat
